Koduru2022 - Lactococcus lactis subsp. cremoris MG1363 (BioModels MODEL2210190011): Oxidative phosphorylation
Organism: Lactococcus lactis
5 reactions and 16 genes.

1. ATP synthase three protons for one ATP, EC 3.6.3.14
   ADP [cytosol] + 3 H [unknownCompartment2] + Phosphate [cytosol] <=> ATP [cytosol] + H2O [cytosol] + 2 H [cytosol]
   Genes: COBRAProtein105 and COBRAProtein106 and COBRAProtein107 and COBRAProtein108 and COBRAProtein109 and COBRAProtein110 and COBRAProtein111 and COBRAProtein112

2. cytochrome bd-type quinol oxidase, subunit 1, EC 1.10.3.11
   O2 + 2 Ubiquinol-8 => 2 H2O + 2 Ubiquinone-8  (cytosol)
   Genes: COBRAProtein151 and COBRAProtein152 Closed in the default model.

3. Quinone reductase, EC 1.6.5.5
   H + Nicotinamide adenine dinucleotide phosphate reduced + Ubiquinone-8 <=> NADP+ + Ubiquinol-8  (cytosol)
   Genes: COBRAProtein72

4. menaquinol oxidase, EC 1.10.3.11
   2 H [cytosol] + Menaquinol_7 [cytosol] + 0.5 O2 [cytosol] => H2O [cytosol] + 2 H [unknownCompartment2] + Menaquinone_7 [cytosol]
   Genes: COBRAProtein151 and COBRAProtein152 Closed in the default model.

5. NADH dehydrogenase Menaquinone 7 no proton, EC 1.6.5.3
   H + Menaquinone_7 + Nicotinamide adenine dinucleotide reduced => Menaquinol_7 + NAD+  (cytosol)
   Genes: COBRAProtein378 or COBRAProtein377 or COBRAProtein375 or COBRAProtein379 or COBRAProtein376

Genes: COBRAProtein105, COBRAProtein106, COBRAProtein107, COBRAProtein108, COBRAProtein109, COBRAProtein110, COBRAProtein111, COBRAProtein112, COBRAProtein151, COBRAProtein152, COBRAProtein378, COBRAProtein377, COBRAProtein375, COBRAProtein379, COBRAProtein376, COBRAProtein72